adamantylcarbonyl-arginyl-phenylalaninamide
Mus musculus, Comparative Toxicogenomics Database, MeSH C508361

Effects on cell and tissue processes:
- adamantylcarbonyl-arginyl-phenylalaninamide inhibits the reaction [dNPA peptide promotes the reaction [VDPVNFKLLSH-OH results in decreased behavioral response to pain]], in Tail (PMID 26472125)
- adamantylcarbonyl-arginyl-phenylalaninamide inhibits the reaction [NPFF protein inhibits the reaction [VDPVNFKLLSH-OH results in decreased behavioral response to pain]], in Tail (PMID 26472125)
- adamantylcarbonyl-arginyl-phenylalaninamide inhibits the reaction [NPVF protein promotes the reaction [VDPVNFKLLSH-OH results in decreased behavioral response to pain]], in Tail (PMID 26472125)
